The CLC-K Accessory Subunit, Barttin, (Barttin) Family (TC 8.A.53)

Transporter Classification Database family. Class 8: Accessory Factors Involved in Transport; subclass 8.A: Auxiliary transport proteins.

CLC-K chloride channels (TC# 2.A.49.2.4-5) are expressed in the kidney and in the inner ear and require the accessory subunit barttin for proper function and membrane insertion (Scholl et al. 2006). Human ClC-Kb channels are nonfunctional without barttin and require the coexpressed accessory subunit to become anion conducting. In contrast, rClC-K1 channels are active without barttin, but at the cost of reduced unitary conductance as well as altered voltage dependence of activation. Scholl et al. 2006 mapped the separate functions of barttin to structural domains by deletion analyses. Whereas the transmembrane core is necessary and sufficient to promote ClC-K channel exit from the endoplasmic reticulum, a short cytoplasmic segment following the second transmembrane helix modifies the unitary conductance. The entire cytoplasmic carboxyl terminus affects the open probability of ClC-K channels. The multiple functions of barttin may be necessary for tight adjustment of epithelial Cl- conductances to ensure precise regulation of body salt content and endocochlear potential. As noted above, Barttin exerts multiple functions on CLC-proteins: it modifies protein stability and intracellular trafficking as well as channel activity, ion conduction and gating. Wojciechowski et al. 2015 performed serial perturbation mutagenesis to identify the sequence determinants of barttin function. Barttin consists of two N-terminal transmembrane helices followed by a long intracellular carboxy-terminus, and the transmembrane core of barttin suffices for most effects on the α-subunit. After substitution of every amino acyl residue in the two predicted TMSs (aa9-26 and 35-55) with tryptophan, the co-expressed mutant barttin with wild type human ClC-Ka had no effect on endoplasmic reticulum exit and surface membrane insertion. In contrast, tryptophan insertion at multiple positions resulted in impaired activity of hClC-Ka/barttin and changes in gating of V166E rClC-K1/barttin. These results demonstrated that mutations in a cluster of hydrophobic residues within transmembrane domain 1 affect the barttin-CLC-K interaction and impair gating modification by the accessory subunit. Whereas tight interaction is necessary for functional modification, even impaired association of barttin and CLC-K suffices for normal intracellular trafficking (Wojciechowski et al. 2015).